Kinetic measurements of one enzymatic reaction
Petroselinum crispum: phenylalanine ammonia-lyase (EC 4.3.1.24).
  forward direction; recombinant; pH 8.8, 30 °C; Km(2,6-Difluoro-L-phenylalanine) 8.5e-05 M, concentration(2,6-Difluoro-L-phenylalanine) 5e-05 to 0.01 M

Reaction: 2,6-Difluoro-L-phenylalanine <-> NH3 + 2,6-Difluoro-trans-cinnamate (SABIO-RK)